Pathway: putrescine biosynthesis via agmatine pathway
Organism: Serratia proteamaculans (strain 568)

Class: Amine and polyamine biosynthesis

Sub-pathway: putrescine from agmatine
Step 1 of 1: Agmatinase, gene speB (Spro_3972), UniProt A8GIX7, EC 3.5.3.11
  agmatine + H2O = urea + putrescine [RHEA:13929]
  Cofactors: Mn(2+)
  Function: Catalyzes the formation of putrescine from agmatine.
  Evidence for the pathway: by sequence model
